Candidate Homo sapiens genes, from OCR of the figure and alias matching: HDAC8, HDAC4, HDAC6, HDAC5, HDAC9, SIRT2, HDAC11, SIRT1, SIRT6, HDAC1, SIRT3, HDAC7, HDAC10, HDAC3, HDAC2, SIRT5, SIRT4, MBD2, SIRT7

Caption: MBD2 represses methylated genes in cis by recruiting chromatin repressor complexes. It can also induce gene expression through demethylation or recruitment of chromatin activation complexes. A new pathway for long-range repression mediated through activation and demethylation of microRNA is supported by the data presented in this paper.
Paper: Methylated DNA Binding Domain Protein 2 (MBD2) Coordinately Silences Gene Expression through Activation of the MicroRNA hsa-mir-496 Promoter in Breast Cancer Cell Line. Sebastian Alvarado, et al. PLoS One. 2013;8(10):e74009. PMC3812180, F6
Pathway figure: Methylated DNA Binding Domain Protein 2 (MBD2) Coordinately Silences Gene Expression through Activation of the MicroRNA hsa-mir-496 Promoter in Breast Cancer Cell Line
